Data on one enzyme class from the literature (BRENDA) (part 2 of 3)
Reaction: L-histidinol + 2 NAD+ + H2O = L-histidine + 2 NADH + 3 H+

Inhibitors (-) (continued):
- Cd2+ (0.1 mM, 33% inhibition); Salmonella enterica subsp. enterica serovar Typhimurium [Loper 1965]
- Cu2+; Brassica oleracea [Nagai 1992]
- Cu2+ (0.5 mM, 76% inhibition); Brassica oleracea [Nagai 1991b]
- EDTA (118% activity at 0.1 mM, 135% at 1 mM, slightly inhibitory above 10 mM); Mycobacterium tuberculosis [Nunes 2011]
- EDTA (30 mM, 50% inhibition at pH 7.5); Paenarthrobacter histidinolovorans [Adams 1954]
- HgCl2 (0.1 mM, 80% inhibition, pH 9.4); Salmonella enterica subsp. enterica serovar Typhimurium [Loper 1965]
- HgCl2 (0.5 mM, 100% inhibition, 0.05 mM 79% inhibition); Escherichia coli [Andorn 1982]
- histamine (competitive inhibition); Salmonella enterica subsp. enterica serovar Typhimurium [Grubmeyer 1986]
- imidazole (competitive inhibition); Salmonella enterica subsp. enterica serovar Typhimurium [Grubmeyer 1986]
- imidazole-4-carboxylic acid (most active inhibitor); Geotrichum candidum [Pahwa 2008]
- methyl (7R)-1-chloro-5-oxo-5,6,7,8-tetrahydroimidazo[1,5-c]pyrimidine-7-carboxylate (weaker inhibitor); Geotrichum candidum [Pahwa 2008]
- methyl (7S)-5-oxo-5,6,7,8-tetrahydroimidazo[1,5-c]pyrimidine-7-carboxylate; Brucella suis [Turtaut 2014]
- methyl (7S)-5-sulfanylidene-5,6,7,8-tetrahydroimidazo[1,5-c]pyrimidine-7-carboxylate; Brucella suis [Turtaut 2014]
- methyl 1-chloro-5-oxo-5,6,7,8-tetrahydroimidazo[1,5-c]pyrimidine-7-carboxylate; Geotrichum candidum [Pahwa 2010]
- methyl 1-methyl-N-(phenoxycarbonyl)histidinate; Geotrichum candidum [Pahwa 2010]
- methyl 3-(1H-imidazol-4-yl)propanoate; Geotrichum candidum [Pahwa 2008, Pahwa 2010]
- methyl N-(ethoxycarbonyl)-1-methyl-L-histidinate; Geotrichum candidum [Pahwa 2008]
- methyl N-(methoxycarbonyl)-3-methyl-L-histidinate; Geotrichum candidum [Pahwa 2008]
- methyl N-(methoxycarbonyl)histidinate; Geotrichum candidum [Pahwa 2010]
- Mg2+; Brassica oleracea [Nagai 1992]
- Mg2+ (0.5 mM, 46% inhibition); Brassica oleracea [Nagai 1991b]
- N-(4-dimethylamino-3,5-dinitrophenyl)-maleimide; Salmonella enterica subsp. enterica serovar Typhimurium [Bitar 1977]
- N-(4-dimethylamino-3,5-dinitrophenyl)-maleimide 75% inhibition with one equivalent per subunit; Salmonella enterica subsp. enterica serovar Typhimurium [Feingold 1981]
- Ni2+ (0.5 mM, 54% inhibition); Brassica oleracea [Nagai 1991b]
- p-chloromercuribenzoate (0.02 mM, 50% inhibition); Paenarthrobacter histidinolovorans [Adams 1954]
- p-chloromercuribenzoate (2.5 mM, 60% inhibition); Salmonella enterica subsp. enterica serovar Typhimurium [Loper 1965]
- p-chloromercuribenzoate 75% inhibition with two equivalents per subunit; Salmonella enterica subsp. enterica serovar Typhimurium [Feingold 1981]
- pyridoxal 5'-phosphate (100 mM, 62.5% inhibition, concentration dependent, almost completely reversible); Salmonella enterica subsp. enterica serovar Typhimurium [Burger 1981]
- Urea (2.2 mM, 50% inhibition, reversible); Escherichia coli [Andorn 1982]
- Zn2+; Brassica oleracea [Nagai 1992]
- Zn2+ (0.5 mM, 66% inhibition); Brassica oleracea [Nagai 1991b]

Ki:
- inhibition kinetics of hydrozone derivative inhibitors with enzyme MtHisD; Mycobacterium tuberculosis [Lunardi 2016]
- 0.00047 mM for 2-amino-3-(1H-imidazol-4-yl)-N'-[(E)-(naphthalen-2-yl)methylidene]propanehydrazide (pH 7.2, 25°C); Mycobacterium tuberculosis [Lunardi 2016]
- 0.00064 mM for 2-amino-N'-[(E)-(4-chlorophenyl)methylidene]-3-(1H-imidazol-4-yl)propanehydrazide (pH 7.2, 25°C); Mycobacterium tuberculosis [Lunardi 2016]
- 0.0032 mM for 2-amino-3-(1H-imidazol-4-yl)-N'-[(E)-(4-phenoxyphenyl)methylidene]propanehydrazide (pH 7.2, 25°C); Mycobacterium tuberculosis [Lunardi 2016]
- 0.013 mM for 2-amino-N'-[(E)-(4-fluorophenyl)methylidene]-3-(1H-imidazol-4-yl)propanehydrazide (pH 7.2, 25°C); Mycobacterium tuberculosis [Lunardi 2016]

IC50:
- 0.000003 mM for (3S)-3-amino-1-[4-(benzyloxy)phenyl]-4-(1H-imidazol-4-yl)butan-2-one (pH and temperature not specified in the publication); Mycobacterium tuberculosis [Koehler 2017]
- 0.000003 mM for (3S)-3-amino-4-(1H-imidazol-4-yl)-1-[4-[4-(phenylethynyl)benzyl]phenyl]butan-2-one (pH and temperature not specified in the publication); Brucella sp. [Koehler 2017]
- 0.000003 mM for (S)-3-amino-1-(4-(benzyloxy)phenyl)-4-(1H-imidazol-4-yl)butan-2-one (pH 9.2, 30°C); Brucella suis [Abdo 2008]
- 0.000006 mM for (S)-3-amino-1-(4-bromophenyl)-4-(1H-imidazol-4-yl)butan-2-one (pH 9.2, 30°C); Brucella suis [Abdo 2008]
- 0.000012 mM for (S)-3-amino-1-(4-chlorophenyl)-4-(1H-imidazol-4-yl)butan-2-one (pH 9.2, 30°C); Brucella suis [Abdo 2008]
- 0.0000145 mM for (S)-3-amino-4-(1H-imidazol-4-yl)-1-(naphthalen-2-yl)butan-2-one (pH 9.2, 30°C); Brucella suis [Abdo 2008]
- 0.000015 mM for (S)-3-amino-1-(4-fluorophenyl)-4-(1H-imidazol-4-yl)butan-2-one (pH 9.2, 30°C); Brucella suis [Abdo 2008]
- 0.000015 mM for (S)-3-amino-4-(1H-imidazol-4-yl)-1-p-tolylbutan-2-one (pH 9.2, 30°C); Brucella suis [Abdo 2008]
- 0.000016 mM for (S)-3-amino-4-(1H-imidazol-4-yl)-1-(4-phenoxyphenyl)butan-2-one (pH 9.2, 30°C); Brucella suis [Abdo 2008]
- 0.000024 mM for (3S)-3-amino-1-hydroxy-4-(1H-imidazol-4-yl)butan-2-one dihydrochloride (pH 9.2, 30°C, recombinant His6-tagged enzyme); Brucella sp. [Turtaut 2011]
- 0.00004 mM for (3S)-3-amino-1-(4-hydroxyphenyl)-4-(1H-imidazol-4-yl)butan-2-one (pH and temperature not specified in the publication); Brassica oleracea [Koehler 2017]
- 0.00007 mM for (3S)-3-amino-4-(1H-imidazol-4-yl)-1-[4-[4-(phenylethynyl)benzyl]phenyl]butan-2-one (pH and temperature not specified in the publication); Mycobacterium tuberculosis [Koehler 2017]
- 0.00011 mM for (3S)-3-amino-4-(1H-imidazol-4-yl)-1-(naphthalen-2-yloxy)butan-2-one dihydrochloride (pH 9.2, 30°C, recombinant His6-tagged enzyme); Brucella sp. [Turtaut 2011]
- 0.00021 mM for (3S)-3-amino-4-(1H-imidazol-4-yl)-1-(p-tolyloxy)butan-2-one dihydrochloride (pH 9.2, 30°C, recombinant His6-tagged enzyme); Brucella sp. [Turtaut 2011]
- 0.001 mM for (3S)-3-amino-4-(1H-imidazol-4-yl)-1-phenylbutan-2-one (pH and temperature not specified in the publication); Escherichia coli [Koehler 2017]
- 0.0011 mM for 2-amino-3-(1H-imidazol-4-yl)-N'-[(E)-(naphthalen-2-yl)methylidene]propanehydrazide (pH 7.2, 25°C); Mycobacterium tuberculosis [Lunardi 2016]
- 0.0016 mM for (3S)-3-amino-1-(4-bromophenoxy)-4-(1H-imidazol-4-yl)butan-2-one dihydrochloride (pH 9.2, 30°C, recombinant His6-tagged enzyme); Brucella sp. [Turtaut 2011]
- 0.0021 mM for (3S)-3-amino-1-thio-4-(1H-imidazol-4-yl)butan-2-one dihydrochloride (pH 9.2, 30°C, recombinant His6-tagged enzyme); Brucella sp. [Turtaut 2011]
- 0.0024 mM for 2-amino-N'-[(E)-(4-chlorophenyl)methylidene]-3-(1H-imidazol-4-yl)propanehydrazide (pH 7.2, 25°C); Mycobacterium tuberculosis [Lunardi 2016]
- 0.0024 mM for 2-amino-N'-[(E)-(4-fluorophenyl)methylidene]-3-(1H-imidazol-4-yl)propanehydrazide (pH 7.2, 25°C); Mycobacterium tuberculosis [Lunardi 2016]
- 0.0025 mM for 2-amino-3-(1H-imidazol-4-yl)-N'-[(E)-(4-nitrophenyl)methylidene]propanehydrazide (pH 7.2, 25°C); Mycobacterium tuberculosis [Lunardi 2016]
- 0.0028 mM for (3S)-3-amino-1-(2,3,4,5,6-pentafluorophenyloxy)-4-(1H-imidazol-4-yl)butan-2-one dihydrochloride (pH 9.2, 30°C, recombinant His6-tagged enzyme); Brucella sp. [Turtaut 2011]
- 0.0028 mM for (3S)-3-amino-1-(4-bromophenylthio)-4-(1H-imidazol-4-yl)butan-2-one dihydrochloride (pH 9.2, 30°C, recombinant His6-tagged enzyme); Brucella sp. [Turtaut 2011]
- 0.0031 mM for (3S)-3-amino-1-(4-fluorophenylthio)-4-(1H-imidazol-4-yl)butan-2-one dihydrochloride (pH 9.2, 30°C, recombinant His6-tagged enzyme); Brucella sp. [Turtaut 2011]
- 0.00317 mM for 3-(1H-imidazol-4-yl)propanoic acid (pH not specified in the publication, temperature not specified in the publication); Geotrichum candidum [Pahwa 2010]
- 0.0033 mM for (3S)-3-amino-4-(1H-imidazol-4-yl)-1-(naphthalen-2-ylthio)butan-2-one dihydrochloride (pH 9.2, 30°C, recombinant His6-tagged enzyme); Brucella sp. [Turtaut 2011]
- 0.00356 mM for 5-oxo-5,6,7,8-tetrahydroimidazo[1,5-c]pyrimidine-7-carboxylic acid (pH not specified in the publication, temperature not specified in the publication); Geotrichum candidum [Pahwa 2010]
- 0.0037 mM for (3S)-3-amino-4-(1H-imidazol-4-yl)-1-(phenyloxy)butan-2-one dihydrochloride (pH 9.2, 30°C, recombinant His6-tagged enzyme); Brucella sp. [Turtaut 2011]
- 0.0047 mM for (3S)-3-amino-1-(4-fluorophenoxy)-4-(1H-imidazol-4-yl)butan-2-one dihydrochloride (pH 9.2, 30°C, recombinant His6-tagged enzyme); Brucella sp. [Turtaut 2011]
- 0.005 mM for (3S)-3-amino-4-(1H-imidazol-4-yl)butan-2-one (pH and temperature not specified in the publication); Salmonella enterica subsp. enterica serovar Typhimurium [Koehler 2017]
- 0.005 mM for (8S)-8-[2-(biphenyl-4-yl)ethanethioyl]-7,8-dihydroimidazo[1,5-c]pyrimidine-5(6H)-thione (pH and temperature not specified in the publication); Mycobacterium tuberculosis [Koehler 2017]
- 0.005 mM for 2-([1,1'-biphenyl]-4-yl)-1-[(7S)-5-sulfanylidene-5,6,7,8-tetrahydroimidazo[1,5-c]pyrimidin-7-yl]ethan-1-one (at 30°C in the presence of 0.05 mM histidinol, 2 mM NAD+ and 0.5 mM MnCl2 in 150 mM sodium glycine buffer at pH 9.14); Brucella suis [Turtaut 2014]
- 0.005 mM for 2-amino-3-(1H-imidazol-4-yl)-N'-[(E)-(4-methoxyphenyl)methylidene]propanehydrazide (pH 7.2, 25°C); Mycobacterium tuberculosis [Lunardi 2016]
- 0.0052 mM for methyl 3-(1H-imidazol-4-yl)propanoate; Geotrichum candidum [Pahwa 2008]
- 0.0052 mM for methyl 3-(1H-imidazol-4-yl)propanoate (pH not specified in the publication, temperature not specified in the publication); Geotrichum candidum [Pahwa 2010]
- 0.0055 mM for 2-amino-3-(1H-imidazol-4-yl)-N'-[(E)-(4-methylphenyl)methylidene]propanehydrazide (pH 7.2, 25°C); Mycobacterium tuberculosis [Lunardi 2016]
- 0.006 mM for (3S)-3-amino-1-(4-bromophenyl)-4-(1H-imidazol-4-yl)butan-2-one (at 30°C in the presence of 0.05 mM histidinol, 2 mM NAD+ and 0.5 mM MnCl2 in 150 mM sodium glycine buffer at pH 9.16); Brucella suis [Turtaut 2014]
- 0.0064 mM for imidazole-4-carboxylic acid; Geotrichum candidum [Pahwa 2008]
- 0.0071 mM for (3S)-3-amino-4-(1H-imidazol-4-yl)-1-(phenylthio)butan-2-one dihydrochloride (pH 9.2, 30°C, recombinant His6-tagged enzyme); Brucella sp. [Turtaut 2011]
- 0.0077 mM for 2-amino-N'-[(E)-(4-bromophenyl)methylidene]-3-(1H-imidazol-4-yl)propanehydrazide (pH 7.2, 25°C); Mycobacterium tuberculosis [Lunardi 2016]
- 0.009 mM for (3S)-3-amino-4-(1H-imidazol-4-yl)-1-[4-(7-phenylhept-1-yn-1-yl)phenyl]butan-2-one (at 30°C in the presence of 0.05 mM histidinol, 2 mM NAD+ and 0.5 mM MnCl2 in 150 mM sodium glycine buffer at pH 9.21); Brucella suis [Turtaut 2014]
- 0.0091 mM for 2-amino-N'-[(E)-[4-(dimethylamino)phenyl]methylidene]-3-(1H-imidazol-4-yl)propanehydrazide (pH 7.2, 25°C); Mycobacterium tuberculosis [Lunardi 2016]
- 0.0098 mM for 2-amino-3-(1H-imidazol-4-yl)-N'-[(E)-(4-phenoxyphenyl)methylidene]propanehydrazide (pH 7.2, 25°C); Mycobacterium tuberculosis [Lunardi 2016]
- 0.01 mM for (3S)-3-amino-1-(2,4-difluorophenyl)-4-(1H-imidazol-4-yl)butan-2-one (at 30°C in the presence of 0.05 mM histidinol, 2 mM NAD+ and 0.5 mM MnCl2 in 150 mM sodium glycine buffer at pH 9.19); Brucella suis [Turtaut 2014]
- 0.0106 mM for methyl N-(methoxycarbonyl)-3-methyl-L-histidinate; Geotrichum candidum [Pahwa 2008]
- 0.0106 mM for methyl N-(methoxycarbonyl)histidinate (pH not specified in the publication, temperature not specified in the publication); Geotrichum candidum [Pahwa 2010]
- 0.012 mM for (3S)-3-amino-1-(4-chlorophenyl)-4-(1H-imidazol-4-yl)butan-2-one (at 30°C in the presence of 0.05 mM histidinol, 2 mM NAD+ and 0.5 mM MnCl2 in 150 mM sodium glycine buffer at pH 9.17); Brucella suis [Turtaut 2014]
- 0.012 mM for (3S)-3-amino-1-([1,1'-biphenyl]-4-yl)-4-(1H-imidazol-4-yl)butan-2-one (at 30°C in the presence of 0.05 mM histidinol, 2 mM NAD+ and 0.5 mM MnCl2 in 150 mM sodium glycine buffer at pH 9.20); Brucella suis [Turtaut 2014]
- 0.015 mM for (3S)-3-amino-4-(1H-imidazol-4-yl)-1-(4-methylphenyl)butan-2-one (at 30°C in the presence of 0.05 mM histidinol, 2 mM NAD+ and 0.5 mM MnCl2 in 150 mM sodium glycine buffer at pH 9.18); Brucella suis [Turtaut 2014]
- 0.018 mM for methyl (7S)-5-sulfanylidene-5,6,7,8-tetrahydroimidazo[1,5-c]pyrimidine-7-carboxylate (at 30°C in the presence of 0.05 mM histidinol, 2 mM NAD+ and 0.5 mM MnCl2 in 150 mM sodium glycine buffer at pH 9.9); Brucella suis [Turtaut 2014]
- 0.0192 mM for (3S)-3-amino-1-(2,3,4,5,6-pentafluorophenylthio)-4-(1H-imidazol-4-yl)butan-2-one dihydrochloride (pH 9.2, 30°C, recombinant His6-tagged enzyme); Brucella sp. [Turtaut 2011]
- 0.0242 mM for 7,8-dihydroimidazo[1,5-c]pyrimidin-5(6H)-one; Geotrichum candidum [Pahwa 2008]
- 0.0242 mM for 7,8-dihydroimidazo[1,5-c]pyrimidin-5(6H)-one (pH not specified in the publication, temperature not specified in the publication); Geotrichum candidum [Pahwa 2010]
- 0.025 mM for (2S)-2-amino-N'-(biphenyl-4-ylsulfonyl)-3-(1H-imidazol-4-yl)propanehydrazide (pH 9.2, 30°C); Brucella suis [Abdo 2008]
- 0.025 mM for (2S)-2-amino-N'-(biphenyl-4-ylsulfonyl)-3-(1H-imidazol-4-yl)propanehydrazide (pH and temperature not specified in the publication); Mycobacterium tuberculosis [Koehler 2017]
- 0.027 mM for 2-amino-N'-[(E)-(2-hydroxyphenyl)methylidene]-3-(1H-imidazol-4-yl)propanehydrazide (pH 7.2, 25°C); Mycobacterium tuberculosis [Lunardi 2016]
- 0.029 mM for 2-amino-3-(1H-imidazol-4-yl)-N'-[(E)-phenylmethylidene]propanehydrazide (non-preferred name) (pH 7.2, 25°C); Mycobacterium tuberculosis [Lunardi 2016]
- 0.0293 mM for methyl 1-methyl-N-(phenoxycarbonyl)histidinate (pH not specified in the publication, temperature not specified in the publication); Geotrichum candidum [Pahwa 2010]
- 0.0293 mM for methyl N-(ethoxycarbonyl)-1-methyl-L-histidinate; Geotrichum candidum [Pahwa 2008]
- 0.0395 mM for (3S)-3-amino-4-(1H-imidazol-4-yl)-1-(tolylthio)butan-2-one dihydrochloride (pH 9.2, 30°C, recombinant His6-tagged enzyme); Brucella sp. [Turtaut 2011]
- 0.0587 mM for (7R)-1,3-diiodo-5-oxo-5,6,7,8-tetrahydroimidazo[1,5-c]pyrimidine-7-carboxylic acid; Geotrichum candidum [Pahwa 2008]
- 0.0587 mM for 1,3-diiodo-5-oxo-5,6,7,8-tetrahydroimidazo[1,5-c]pyrimidine-7-carboxylic acid (pH not specified in the publication, temperature not specified in the publication); Geotrichum candidum [Pahwa 2010]
- 0.07 mM for (2S)-2-amino-N'-[(4-bromophenyl)sulfonyl]-3-(1H-imidazol-4-yl)propanehydrazide (pH 9.2, 30°C); Brucella suis [Abdo 2008]
- 0.074 mM for 2-(4-chlorophenyl)-1-[(7S)-5-sulfanylidene-5,6,7,8-tetrahydroimidazo[1,5-c]pyrimidin-7-yl]ethan-1-one (at 30°C in the presence of 0.05 mM histidinol, 2 mM NAD+ and 0.5 mM MnCl2 in 150 mM sodium glycine buffer at pH 9.11); Brucella suis [Turtaut 2014]
- 0.086 mM for (7S)-7-[([1,1'-biphenyl]-4-yl)acetyl]-7,8-dihydroimidazo[1,5-c]pyrimidin-5(6H)-one (at 30°C in the presence of 0.05 mM histidinol, 2 mM NAD+ and 0.5 mM MnCl2 in 150 mM sodium glycine buffer at pH 9.7); Brucella suis [Turtaut 2014]
- 0.092 mM for (7S)-7-[(4-chlorophenyl)acetyl]-7,8-dihydroimidazo[1,5-c]pyrimidin-5(6H)-one (at 30°C in the presence of 0.05 mM histidinol, 2 mM NAD+ and 0.5 mM MnCl2 in 150 mM sodium glycine buffer at pH 9.4); Brucella suis [Turtaut 2014]
- 0.095 mM for 2-(2,4-difluorophenyl)-1-[(7S)-5-sulfanylidene-5,6,7,8-tetrahydroimidazo[1,5-c]pyrimidin-7-yl]ethan-1-one (at 30°C in the presence of 0.05 mM histidinol, 2 mM NAD+ and 0.5 mM MnCl2 in 150 mM sodium glycine buffer at pH 9.13); Brucella suis [Turtaut 2014]
- 0.095 mM for 2-(4-methylphenyl)-1-[(7S)-5-sulfanylidene-5,6,7,8-tetrahydroimidazo[1,5-c]pyrimidin-7-yl]ethan-1-one (at 30°C in the presence of 0.05 mM histidinol, 2 mM NAD+ and 0.5 mM MnCl2 in 150 mM sodium glycine buffer at pH 9.12); Brucella suis [Turtaut 2014]
- 0.098 mM for (7S)-7-[(4-bromophenyl)acetyl]-7,8-dihydroimidazo[1,5-c]pyrimidin-5(6H)-one (at 30°C in the presence of 0.05 mM histidinol, 2 mM NAD+ and 0.5 mM MnCl2 in 150 mM sodium glycine buffer at pH 9.3); Brucella suis [Turtaut 2014]
- 0.105 mM for 2-(4-bromophenyl)-1-[(7S)-5-sulfanylidene-5,6,7,8-tetrahydroimidazo[1,5-c]pyrimidin-7-yl]ethan-1-one (at 30°C in the presence of 0.05 mM histidinol, 2 mM NAD+ and 0.5 mM MnCl2 in 150 mM sodium glycine buffer at pH 9.10); Brucella suis [Turtaut 2014]
- 0.113 mM for (7S)-7-[(4-methylphenyl)acetyl]-7,8-dihydroimidazo[1,5-c]pyrimidin-5(6H)-one (at 30°C in the presence of 0.05 mM histidinol, 2 mM NAD+ and 0.5 mM MnCl2 in 150 mM sodium glycine buffer at pH 9.5); Brucella suis [Turtaut 2014]
- 0.1222 mM for methyl (7R)-1-chloro-5-oxo-5,6,7,8-tetrahydroimidazo[1,5-c]pyrimidine-7-carboxylate; Geotrichum candidum [Pahwa 2008]
- 0.1222 mM for methyl 1-chloro-5-oxo-5,6,7,8-tetrahydroimidazo[1,5-c]pyrimidine-7-carboxylate (pH not specified in the publication, temperature not specified in the publication); Geotrichum candidum [Pahwa 2010]
- 0.14 mM for (2S)-2-amino-3-(1H-imidazol-4-yl)-N'-(naphthalen-2-ylsulfonyl)propanehydrazide (pH 9.2, 30°C); Brucella suis [Abdo 2008]
- 0.143 mM for (7S)-7-[(2,4-difluorophenyl)acetyl]-7,8-dihydroimidazo[1,5-c]pyrimidin-5(6H)-one (at 30°C in the presence of 0.05 mM histidinol, 2 mM NAD+ and 0.5 mM MnCl2 in 150 mM sodium glycine buffer at pH 9.6); Brucella suis [Turtaut 2014]
- 0.16 mM for (2S)-2-amino-3-(1H-imidazol-4-yl)-N'-[(4-methylphenyl)sulfonyl]propanehydrazide (pH 9.2, 30°C); Brucella suis [Abdo 2008]
- 0.175 mM for (7S)-7-[[4-(7-phenylhept-1-yn-1-yl)phenyl]acetyl]-7,8-dihydroimidazo[1,5-c]pyrimidin-5(6H)-one (at 30°C in the presence of 0.05 mM histidinol, 2 mM NAD+ and 0.5 mM MnCl2 in 150 mM sodium glycine buffer at pH 9.8); Brucella suis [Turtaut 2014]
- 0.322 mM for 2-[4-(7-phenylhept-1-yn-1-yl)phenyl]-1-[(7S)-5-sulfanylidene-5,6,7,8-tetrahydroimidazo[1,5-c]pyrimidin-7-yl]ethan-1-one (at 30°C in the presence of 0.05 mM histidinol, 2 mM NAD+ and 0.5 mM MnCl2 in 150 mM sodium glycine buffer at pH 9.15); Brucella suis [Turtaut 2014]
- 0.532 mM for methyl (7S)-5-oxo-5,6,7,8-tetrahydroimidazo[1,5-c]pyrimidine-7-carboxylate (at 30°C in the presence of 0.05 mM histidinol, 2 mM NAD+ and 0.5 mM MnCl2 in 150 mM sodium glycine buffer at pH 9.2); Brucella suis [Turtaut 2014]
- 13 mM for (3S)-3-amino-4-(1H-imidazol-4-yl)-1-[4-(2-phenylethyl)phenyl]butan-2-one (pH and temperature not specified in the publication); Brucella suis [Abdo 2011]
- 20 mM for (3S)-3-amino-4-(1H-imidazol-4-yl)-1-[4-[(4-methoxybenzyl)oxy]phenyl]butan-2-one (pH and temperature not specified in the publication); Brucella suis [Abdo 2011]
- 25 mM for (3S)-3-amino-4-(1H-imidazol-4-yl)-1-[4-[(E)-2-phenylethenyl]phenyl]butan-2-one (pH and temperature not specified in the publication); Brucella suis [Abdo 2011]
- 3 mM for (3S)-3-amino-1-[4-(benzyloxy)phenyl]-4-(1H-imidazol-4-yl)butan-2-one (pH and temperature not specified in the publication); Brucella suis [Abdo 2011]
- 3 mM for (3S)-3-amino-4-(1H-imidazol-4-yl)-1-[4-(phenylethynyl)phenyl]butan-2-one (pH and temperature not specified in the publication); Brucella suis [Abdo 2011]
- 30 mM for (3S)-3-amino-4-(1H-imidazol-4-yl)-1-(4-[[4-(naphthalen-2-yl)benzyl]oxy]phenyl)butan-2-one (pH and temperature not specified in the publication); Brucella suis [Abdo 2011]
- 30 mM for (3S)-3-amino-4-(1H-imidazol-4-yl)-1-(4-[[4-(trifluoromethyl)benzyl]oxy]phenyl)butan-2-one (pH and temperature not specified in the publication); Brucella suis [Abdo 2011]
- 30 mM for (3S)-3-amino-4-(1H-imidazol-4-yl)-1-[4-[(1E)-3-phenylprop-1-en-1-yl]phenyl]butan-2-one (pH and temperature not specified in the publication); Brucella suis [Abdo 2011]
- 30 mM for (3S)-3-amino-4-(1H-imidazol-4-yl)-1-[4-[(4-methylbenzyl)oxy]phenyl]butan-2-one (pH and temperature not specified in the publication); Brucella suis [Abdo 2011]
- 40 mM for (3S)-3-amino-1-[4-[(4-butylbenzyl)oxy]phenyl]-4-(1H-imidazol-4-yl)butan-2-one (pH and temperature not specified in the publication); Brucella suis [Abdo 2011]
- 40 mM for (3S)-3-amino-4-(1H-imidazol-4-yl)-1-[4-[(4-methylphenyl)ethynyl]phenyl]butan-2-one (pH and temperature not specified in the publication); Brucella suis [Abdo 2011]
- 40 mM for (3S)-3-amino-4-(1H-imidazol-4-yl)-1-[4-[(E)-2-(4-methylphenyl)ethenyl]phenyl]butan-2-one (pH and temperature not specified in the publication); Brucella suis [Abdo 2011]
- 65 mM for (3S)-3-amino-1-[4-[(4-tert-butylphenyl)ethynyl]phenyl]-4-(1H-imidazol-4-yl)butan-2-one (pH and temperature not specified in the publication); Brucella suis [Abdo 2011]
- 65 mM for (3S)-3-amino-4-(1H-imidazol-4-yl)-1-(4-[(E)-2-[4-(trifluoromethyl)phenyl]ethenyl]phenyl)butan-2-one (pH and temperature not specified in the publication); Brucella suis [Abdo 2011]
- 70 mM for (3S)-3-amino-4-(1H-imidazol-4-yl)-1-[4-[(4-phenoxybenzyl)oxy]phenyl]butan-2-one (pH and temperature not specified in the publication); Brucella suis [Abdo 2011]
- 8.5 mM for (3S)-3-amino-4-(1H-imidazol-4-yl)-1-[4-[(4-pentylphenyl)ethynyl]phenyl]butan-2-one (pH and temperature not specified in the publication); Brucella suis [Abdo 2011]

KM:
- kinetic isotope effects studies with deuterated histidinols on Salmonella typhimurium HDH reveals that the rate constants obtained at pH 9.0 allow kinetic simulations indicating a thermodynamically unfavorable but relatively fast hydride transfer from histidinol, and an irreversible and slower second hydride transfer from a histidinal derivative; Salmonella enterica subsp. enterica serovar Typhimurium [Koehler 2017]
- pre-steady-state kinetics and Michaelis-Menten steady-state kinetics, solvent kinetic isotope effects and proton inventory, thermodynamics, detailed overview; Mycobacterium tuberculosis [Lunardi 2016]
- steady-state kinetics; Mycobacterium tuberculosis [Nunes 2011]
- 0.0027 mM for L-histidinal; Salmonella enterica subsp. enterica serovar Typhimurium [Nagai 1994]
- 0.0027 mM for L-histidinol; Brassica oleracea [Kheirolomoom 1994]
- 0.0027 mM for NAD+ (pH 7.2, 25°C, with Ficoll at 100 g/l); Mycobacterium tuberculosis [Lunardi 2016]
- 0.0029 mM for NAD+ (pH 7.2, 25°C); Mycobacterium tuberculosis [Lunardi 2016]
- 0.0033 mM for NAD+ (pH 7.2, 25°C, with Ficoll at 200 g/l); Mycobacterium tuberculosis [Lunardi 2016]
- 0.0037 mM for L-histidinal (H216N mutation); Salmonella enterica subsp. enterica serovar Typhimurium [Nagai 1994]
- 0.0049 mM for L-histidinol (recombinant enzyme, pH 7.2, 25°C); Mycobacterium tuberculosis [Nunes 2011]
- 0.0072 mM for NAD+; Salmonella enterica subsp. enterica serovar Typhimurium [Nagai 1994]
- 0.009 mM for L-histidinol; Brassica oleracea [Nagai 1993]
- 0.01 mM for L-histidinol (recombinant enzyme); Brassica oleracea [Nagai 1992]
- 0.012 mM for L-histidinol; Brassica oleracea [Nagai 1992]
- 0.012 mM for L-histidinol (pH and temperature not specified in the publication); Brucella suis [Koehler 2017]
- 0.016 mM for L-histidinol; Brassica oleracea [Nagai 1991b]
- 0.017 mM for L-histidinol (pH 7.2, 25°C, with Ficoll at 100 g/l); Mycobacterium tuberculosis [Lunardi 2016]
- 0.02 mM for L-histidinol (pH 7.2, 25°C); Mycobacterium tuberculosis [Lunardi 2016]
- 0.022 mM for L-histidinol (pH 7.2, 25°C, with Ficoll at 200 g/l); Mycobacterium tuberculosis [Lunardi 2016]
- 0.042 mM for NAD+; Brassica oleracea [Nagai 1992, Nagai 1991b]
- 0.048 mM for L-histidinol; Bacillus subtilis, Geobacillus stearothermophilus, [Bacillus] caldolyticus, Sporosarcina psychrophila [Lindsay 1977]
- 0.05 mM for NAD+ (recombinant enzyme); Brassica oleracea [Nagai 1992]
- 0.051 mM for NAD+; Brassica oleracea [Kheirolomoom 1994]
- 0.053 mM for NAD+; Brassica oleracea [Nagai 1993]
- 0.08 mM for NAD+; Paenarthrobacter histidinolovorans [Adams 1954]
- 0.2 mM for NAD+; Bacillus subtilis, Geobacillus stearothermophilus, [Bacillus] caldolyticus, Sporosarcina psychrophila [Lindsay 1977]
- 0.24 mM for NAD+ (H216N mutation); Salmonella enterica subsp. enterica serovar Typhimurium [Nagai 1994]
- 0.57 mM for NAD+; Escherichia coli [Andorn 1982]
- 1.4 mM for NAD+ (recombinant enzyme, pH 7.2, 25°C); Mycobacterium tuberculosis [Nunes 2011]

kcat:
- 0.15 s-1 for L-histidinal (H216N mutation); Salmonella enterica subsp. enterica serovar Typhimurium [Nagai 1994]
- 0.227 s-1 for NAD+ (pH 7.2, 25°C, with Ficoll at 200 g/l); Mycobacterium tuberculosis [Lunardi 2016]
- 1.1 s-1 for L-histidinol; Brassica oleracea [Kheirolomoom 1994]
- 1.134 s-1 for NAD+ (pH 7.2, 25°C, with Ficoll at 100 g/l); Mycobacterium tuberculosis [Lunardi 2016]
- 1.209 s-1 for L-histidinol (pH 7.2, 25°C, with Ficoll at 100-200 g/l); Mycobacterium tuberculosis [Lunardi 2016]
- 1.361 s-1 for NAD+ (pH 7.2, 25°C); Mycobacterium tuberculosis [Lunardi 2016]
- 1.436 s-1 for L-histidinol (pH 7.2, 25°C); Mycobacterium tuberculosis [Lunardi 2016]
- 1.45 s-1 for L-histidinol (recombinant enzyme, pH 7.2, 25°C); Mycobacterium tuberculosis [Nunes 2011]
- 3.6 s-1 for L-histidinal; Salmonella enterica subsp. enterica serovar Typhimurium [Nagai 1994]
- 35 s-1 for L-histidinol (recombinant enzyme without transit peptide); Brassica oleracea [Nagai 1993]
- 9.34 s-1 for L-histidinal; Salmonella enterica subsp. enterica serovar Typhimurium [Görisch 1985]

kcat/KM:
- 420 mM-1 s-1 for NAD+ (pH 7.2, 25°C, with Ficoll at 100 g/l); Mycobacterium tuberculosis [Lunardi 2016]
- 469 mM-1 s-1 for NAD+ (pH 7.2, 25°C); Mycobacterium tuberculosis [Lunardi 2016]
- 54950 mM-1 s-1 for L-histidinol (pH 7.2, 25°C, with Ficoll at 200 g/l); Mycobacterium tuberculosis [Lunardi 2016]
- 68.78 mM-1 s-1 for NAD+ (pH 7.2, 25°C, with Ficoll at 200 g/l); Mycobacterium tuberculosis [Lunardi 2016]
- 71120 mM-1 s-1 for L-histidinol (pH 7.2, 25°C, with Ficoll at 100 g/l); Mycobacterium tuberculosis [Lunardi 2016]
- 71800 mM-1 s-1 for L-histidinol (pH 7.2, 25°C); Mycobacterium tuberculosis [Lunardi 2016]

Specific activity:
- the activity of the enzyme in different tissues at different pH values, development of a determination method for quantification of L-histidinol and L-histidine using isocratic HPLC, overview; Bos taurus [Wadud 2002]
- 0.0003 µmol/min/mg (enriched extracts); Cucumis sativus [Nagai 1991b]
- 0.0004 µmol/min/mg (enriched extracts); Lactuca sativa, Solanum melongena [Nagai 1991b]
- 0.0009 µmol/min/mg (enriched extracts); Asparagus officinalis [Nagai 1991b]
- 0.0016 µmol/min/mg (enriched extracts); Brassica oleracea [Nagai 1991b]
- 0.0021 µmol/min/mg (enriched extracts); Triticum aestivum [Nagai 1991b]
- 0.0061 µmol/min/mg (enriched extracts); Brassica oleracea var. capitata [Nagai 1991b]
- 0.0062 µmol/min/mg (enriched extracts); Rosa sp. [Nagai 1991b]
- 1.2 µmol/min/mg (purified recombinant enzyme, pH 7.2, 25°C); Mycobacterium tuberculosis [Nunes 2011]
- 10 µmol/min/mg (recombinant enzym); Brassica oleracea [Nagai 1992]
- 10.16 µmol/min/mg; Brassica oleracea [Nagai 1991b]
- 12.3 µmol/min/mg (oxidation of histidinal); Salmonella enterica subsp. enterica serovar Typhimurium [Görisch 1985]
- 12.5 µmol/min/mg; Salmonella enterica subsp. enterica serovar Typhimurium [Bitar 1977]
- 12.71 µmol/min/mg; Escherichia coli [Bitar 1977]
- 14.2 µmol/min/mg; Salmonella enterica subsp. enterica serovar Typhimurium [Görisch 1985]
- 14.3 µmol/min/mg; Salmonella enterica subsp. enterica serovar Typhimurium [Loper 1965]
- 15.32 µmol/min/mg; Escherichia coli [Andorn 1982]
- 3.11 µmol/min/mg; Sporosarcina psychrophila [Lindsay 1977]
- 3.56 µmol/min/mg; Bacillus subtilis [Lindsay 1977]
- 3.86 µmol/min/mg; Geobacillus stearothermophilus [Lindsay 1977]
- 3.89 µmol/min/mg; Bacillus subtilis, [Bacillus] caldolyticus [Lindsay 1977]

Enzyme: EC 1.1.1.23: histidinol dehydrogenase.

References:
[Kheirolomoom 1994] Kheirolomoom, A.; Mano, J.; Nagai, A.; Ogawa, A.; Iwasaki, G.; Ohta, D.; Arch. Biochem. Biophys. 312, 493-500 (1994) Steady-state kinetics of cabbage histidinol dehydrogenase
[Nagai 1994] Nagai, A.; Ohta, D. Histidinol dehydrogenase loses its catalytic function through the mutation of His261-Asn due to its inability to ligate the essential Zn (1994), J. Biochem., 115, 22-25.
[Nagai 1993] Nagai, A.; Kheirolomoom, A.; Ohta, D. Site-directed mutagenesis shows that the conserved cysteine residues of histidinol dehydrogensae are not essential for catalysis (1993), J. Biochem., 114, 856-861.
[Nagai 1992] Nagai, A.; Suzuku, K.; Ward, E.; Moyer, M.; Hashimoto, M.; Mano, J.; Ohta, D.; Scheidegger, A.; Arch. Biochem. Biophys. 295, 235-239 (1992) Overexpression of plant histidinol dehydrogenase using baculovirus expression vector system
[Nagai 1991b] Nagai, A.; Scheidegger, A. Purification and characterization of histidinol dehydrogenase from cabbage (1991), Arch. Biochem. Biophys., 284, 127-132.
[Grubmeyer 1986] Grubmeyer, C.T.; Gray, W.R. A cysteine residue (cysteine-116) in the histidinol binding site of histidinoldehydrogenase (1986), Biochemistry, 25, 4778-4784.
[Görisch 1985] Görisch, H.; Hölke, W. Binding of histidinal to histidinol dehydrogenase (1985), Eur. J. Biochem., 150, 305-308.
[Andorn 1982] Andorn, N.; Aronovitch, J. Purification and properties of histidinol dehydrogenase from Escherichia coli B (1982), J. Gen. Microbiol., 128, 579-584.
[Feingold 1981] Feingold, D.S.; Franzen, J.S. Pyridine nucleotide-linked four-electron transfer dehydrogenases (1981), Trends Biochem. Sci., 6, 103-105.
[Burger 1981] Burger, E.; G๖risch, H. Evidence for an essential lysine at the active site of L-histidinol:NAD+ oxidoreductase; a bifunctional dehydrogenase (1981), Eur. J. Biochem., 118, 125-130.
[Bitar 1977] Bitar, K.G.; Firca, J.R.; Loper, J.C. Histidinol dehydrogenase from salmonella typhimurium and escherichia coli. Purification, some characteristics and the amino acid sequence around a reactive thiol group (1977), Biochim. Biophys. Acta, 493, 429-440.
[Lindsay 1977] Lindsay, J.A.; Creaser, E.H. Purification and properties of histidinol dehydrogenases from psychrophilic, mesophilic and thermophilic bacilli (1977), Biochem. J., 165, 247-253.
[Loper 1965] Loper, J.C.; Adams, E.; J. Biol. Chem. 240, 788-795 (1965) Purification and properties of histidinol dehydrogenase from Salmonella typhimurium
[Adams 1954] Adams, E. The enzymatic synthesis of histidine from histidinol (1954), J. Biol. Chem., 209, 829-846.
[Wadud 2002] Wadud, S.; Or-Rashid, M.M.; Onodera, R. Method for determination of histidine in tissues by isocratic high-performance liquid chromatography and its application to the measurement of histidinol dehydrogenase activity in six cattle organs (2002), J. Chromatogr. B, 767, 369-374.
[Abdo 2008] Abdo, M.R.; Joseph, P.; Boigegrain, R.A.; Montero, J.L.; Kohler, S.; Winum, J.Y. Brucella suis histidinol dehydrogenase: Synthesis and inhibition studies of substituted N-L-histidinylphenylsulfonyl hydrazide (2008), J. Enzyme Inhib. Med. Chem., 23, 357-361.
[Pahwa 2008] Pahwa, S.; Chavan, A.G.; Jain, R.; Roy, N. Target-specific anti-fungal discovery by targeting Geotrichum candidum histidinol dehydrogenase: a hybrid approach (2008), Chem. Biol. Drug Des., 72, 229-234.
[Pahwa 2010] Pahwa, S.; Kaur, S.; Jain, R.; Roy, N. Structure based design of novel inhibitors for histidinol dehydrogenase from Geotrichum candidum (2010), Bioorg. Med. Chem. Lett., 20, 3972-3976.
[Nunes 2011] Nunes, J.E.; Ducati, R.G.; Breda, A.; Rosado, L.A.; de Souza, B.M.; Palma, M.S.; Santos, D.S.; Basso, L.A. Molecular, kinetic, thermodynamic, and structural analyses of Mycobacterium tuberculosis hisD-encoded metal-dependent dimeric histidinol dehydrogenase (EC 1.1.1.23) (2011), Arch. Biochem. Biophys., 512, 143-153.
[Turtaut 2011] Turtaut, F.; Ouahrani-Bettache, S.; Montero, J.; Köhler, S.; Winum, J. Synthesis and biological evaluation of a new class of anti-brucella compounds targeting histidinol dehydrogenase: alpha-O-arylketones and alpha-S-arylketones derived from histidine (2011), MedChemComm, 2, 995-1000.
[Abdo 2011] Abdo, M.R.; Joseph, P.; Mortier, J.; Turtaut, F.; Montero, J.L.; Masereel, B.; Koehler, S.; Winum, J.Y. Anti-virulence strategy against Brucella suis: synthesis, biological evaluation and molecular modeling of selective histidinol dehydrogenase inhibitors (2011), Org. Biomol. Chem., 9, 3681-3690.
[Turtaut 2014] Turtaut, F.; Lopez, M.; Ouahrani-Bettache, S.; Koehler, S.; Winum, J.Y. Oxo- and thiooxo-imidazo[1,5-c]pyrimidine molecule library: beyond their interest in inhibition of Brucella suis histidinol dehydrogenase, a powerful protection tool in the synthesis of histidine analogues (2014), Bioorg. Med. Chem. Lett., 24, 5008-5010.
[Lunardi 2016] Lunardi, J.; Borges Martinelli, L.; Raupp, A.; Sacconi Nunes, J.; Rostirolla, D.; Saraiva Macdo Timmers, L.; Villela, A.; Pissinate, K.; Limberger, J.; Norberto De Souza, O.; Basso, L.; Santos, D.; Machado, P. Mycobacterium tuberculosis histidinol dehydrogenase: Biochemical characterization and inhibition studies (2016), RSC Adv., 6, 28406-28418.
[Koehler 2017] Koehler, S.; Dessolin, J.; Winum, J. Inhibitors of histidinol dehydrogenase (2017), Top. Med. Chem., 22, 35-46.